Pathway figure: TNBS-induced activation of the toll-like receptor (TLR) 4 signal transduction signaling cascade, which leads to the activation of canonical NF-kB pathway
Paper: Bu-Zhong-Yi-Qi Granule Enhances Colonic Tight Junction Integrity via TLR4/NF-κB/MLCK Signaling Pathway in Ulcerative Colitis Rats. Xiuhong Kang, et al. Evid Based Complement Alternat Med. 2021;2021:6657141. PMC7963908, F9
Text mining of the figure suggests these Homo sapiens genes: TLR4, IL16, TNF
Text mining of the figure suggests these Mus musculus genes: Tlr4, Il16, Tnf

Caption: TNBS-induced activation of the toll-like receptor (TLR) 4 signal transduction signaling cascade, which leads to the activation of canonical NF-kB pathway. Canonical NF-κB p65/p50 causes upregulation of myosin light chain kinases (MLCK) gene and protein expression, causing MLC phosphorylation, ultimately increasing tight junction (TJ) permeability in vivo. BZYQ treatment may inhibit activation of the toll-like receptor (TLR) 4 signal pathway to maintain intestinal epithelial function.
